type IV pilus assembly protein PilY2
KEGG ortholog K02675
Symbol: pilY2

## Functional classification
KEGG Orthology (KO) > Brite Hierarchies > Protein families: signaling and cellular processes > Bacterial motility proteins
Bacterial motility proteins > Pilus system > Pilus assembly proteins

## Genes in model organisms
Pseudomonas aeruginosa PAO1: pilY2
